geraniol and geranial biosynthesis (MetaCyc pathway; reactions matched in BKMS-react)

1. geranyl diphosphate + H2O = geraniol + diphosphate
   enzyme: geranyl diphosphate diphosphatase (EC 3.1.7.11); monoterpenyl-diphosphatase (EC 3.1.7.3); alpha-humulene synthase (EC 4.2.3.104) [Arabidopsis thaliana TPS21]
   note: natural substrates
   ids: KEGG R08396; MetaCyc RXN-17103,RXN-8618; SABIO-RK 12967; BRENDA BR50059
2. cis-Citral <=> Geranial
   enzyme: no enzyme assigned
   note: natural substrates
   ids: KEGG R08099; MetaCyc RXN-9193
3. geraniol + NADP+ = geranial + NADPH + H+
   enzyme: alcohol dehydrogenase (EC 1.1.1.1) [Homo sapiens ADH1A, ADH1B, ADH1C, ADH6, ADH7, ADH5; Mus musculus Adh1, Adh7, Adh5; Saccharomyces cerevisiae S288C ADH1, ADH2, ADH3, ADH4, ADH5, SFA1; Escherichia coli K-12 yiaY, adhE, adhP, eutG, frmA; Arabidopsis thaliana ADH1, At1g22430, At1g22440, At1g32780, At1g64710, At4g22110, At5g24760, At5g42250, ADH2]; geraniol dehydrogenase (NADP+) (EC 1.1.1.183); cinnamyl-alcohol dehydrogenase (EC 1.1.1.195) [Arabidopsis thaliana CAD1, CAD2, CAD3, CAD4, CAD5, CAD6, CAD7, CAD8, CAD9]; farnesol dehydrogenase (NADP+) (EC 1.1.1.216) [Homo sapiens AKR1B15]; 8-hydroxygeraniol dehydrogenase (EC 1.1.1.324); aryl-alcohol dehydrogenase (EC 1.1.1.90) [Homo sapiens ADH1B, ADH1C]
   note: NADP+ (ec 1.1.1.347, see R10308); natural substrates
   ids: KEGG R03581; MetaCyc GERANIOL-DEHYDROGENASE-RXN; SABIO-RK 3364; BRENDA BR29240
Gene names in square brackets are Swiss-Prot proteins with that EC number.